RPL23A (Homo sapiens): relations recorded in Comparative Toxicogenomics Database
Gene-to-gene relations here were derived automatically, often by joining two papers through a shared chemical. They need not mean that one gene acts on the other.

RPL23A has its expression controlled by FGF2 [PMID 37664457]; NAT10 [PMID 35877022].
RPL23A has its state changed by AQP7 [PMID 11972053, 32406909]; AQP9 [PMID 11972053, 19341753, 32406909]; AS3MT [PMID 28537708, 32406909]; CTSL [PMID 23968587, 32406909]; GSTO1 [PMID 16930657, 32406909]; OGA; PNP [PMID 12928150, 19248796, 32406909]; SLCO1B1 [PMID 16479312, 32406909].
RPL23A is affected by (-)-epigallocatechin 3-gallate [PMID 31195006]; 4,4'-sulfonyldiphenol [PMID 34186270]; Bisphenol B [PMID 34186270]; FR900359 [PMID 37730182]; Lactic Acid [PMID 30851411]; N(alpha)-methyl-L-tryptophan [PMID 31054353]; aristolochic acid A [PMID 33212167]; arsenite(3-) [PMID 32406909]; artenimol; bisphenol A [PMID 34186270, 37567409]; bisphenol F [PMID 34186270]; chloropicrin [PMID 26352163]; cisplatin [PMID 27392435]; copper(II) sulfate [PMID 19549813]; enzyme inhibitor [PMID 23301498]; hydralazine [PMID 17183730]; ivermectin [PMID 32959892]; lead(0) [PMID 28903495]; perfluorooctanoic acid [PMID 26879310]; ribonucleotide; sodium arsenite [PMID 21457566, 30528433]; valproic acid [PMID 17183730, 29154799].
RPL23A is in a complex with G3BP1.